Compound: 2-Amino-5-oxocyclohex-1-enecarbonyl-CoA
KEGG compound C05165
Also called: 2-Amino-5-oxocyclohex-1-enecarboxyl-CoA

[Properties]
* Formula: C28H43N8O18P3S
* Exact mass: 904.1629
* Mol weight: 904.67

[Reactions]
* Anthraniloyl-CoA + Oxygen + 2 NADH + 2 H+ <=> 2-Amino-5-oxocyclohex-1-enecarbonyl-CoA + H2O + 2 NAD+ (R03998, EC 1.14.13.40)
* Anthraniloyl-CoA + Oxygen + 2 NADPH + 2 H+ <=> 2-Amino-5-oxocyclohex-1-enecarbonyl-CoA + H2O + 2 NADP+ (R03999, EC 1.14.13.40)
* 2-Amino-5-oxocyclohex-1-enecarbonyl-CoA + 2 H2O <=> 1,4-Cyclohexanedione + Ammonia + CO2 + CoA (R05546)

[Pathways]
* Aminobenzoate degradation (map00627)
* Microbial metabolism in diverse environments (map01120)

[Classification]
* Lipids > FA  Fatty acyls > FA07 Fatty esters > FA0705 Fatty acyl CoAs

[Comment]
* 2-Amino-5-oxocyclohex-1-enecarboxyl-CoA is named incorrectly.

[Cross-references]
* PubChem: 7580
* ChEBI: 18206
* LIPIDMAPS: LMFA07050174
* J-GLOBAL: J653.557G
